OptFlux repository model iJK849: serine biosynthesis
Organism: an organism that the file does not name
3 reactions.

- 3phpyr + glu <-> pser + oxoglut in the cytosol. phosphoserine aminotransferase, no gene assigned.
- phydrx + oxoglut <-> oxhydrx + glu in the cytosol. O-Phospho-4-hydroxy-L-threonine:2-oxoglutarate aminotransferase, no gene assigned.
- pser + H2O -> ser + Phosphate in the cytosol. phosphoserine phosphatase, no gene assigned.